A compound

Properties:
* Formula: C6H6Cl2O2
* Exact mass: 179.9745
* Mol weight: 181.01

Reactions:
* this compound + NAD+ <=> 2,5-Dichlorohydroquinone + NADH + H+ (R05243, EC 1.3.1.-)
* 2,4,5-Trichloro-2,5-cyclohexadiene-1-ol + H2O <=> this compound + Hydrochloric acid (R05370, EC 3.8.1.5)

Pathways:
* Chlorocyclohexane and chlorobenzene degradation (map00361)
* Metabolic pathways (map01100)
* Microbial metabolism in diverse environments (map01120)

The compound described above: 2,5-Dichloro-2,5-cyclohexadiene-1,4-diol
KEGG compound C06599
Also called: 1,4-Dihydroxyl-2,5-dichloro-2,5-cyclohexadiene

Cross-references:
* PubChem: 8825
* NIKKAJI: J1.263.660A
